17-(dimethylaminoethylamino)-17-demethoxygeldanamycin
Oncorhynchus mykiss, Comparative Toxicogenomics Database, MeSH C448659

Effects on cell and tissue processes:
- 17-(dimethylaminoethylamino)-17-demethoxygeldanamycin inhibits the reaction [Cadmium Chloride results in decreased cell population proliferation], in Liver, Cell Line, Tumor (PMID 20435356)
